Organism: Sulfurisphaera tokodaii (strain DSM 16993 / JCM 10545 / NBRC 100140 / 7) (Sulfolobus tokodaii)

Sub-pathway: S-adenosylmethioninamine from S-adenosyl-L-methionine
Step 1 of 1: S-adenosylmethionine decarboxylase proenzyme, gene speH (STK_14520), UniProt Q971A0, EC 4.1.1.50
  S-adenosyl-L-methionine + H(+) = S-adenosyl 3-(methylsulfanyl)propylamine + CO2 [RHEA:15981]
  Cofactors: pyruvate
  Evidence for the pathway: by sequence model

Pathway: S-adenosylmethioninamine biosynthesis (amine and polyamine biosynthesis) in Sulfurisphaera tokodaii (strain DSM 16993 / JCM 10545 / NBRC 100140 / 7) (Sulfolobus tokodaii).
